ROK1 (SGD:S000003139)
Organism: Saccharomyces cerevisiae S288C
Type: Gene Ontology causal activity model

Annotated activities:
- ROK1 has ATP-dependent activity, acting on RNA [PMID 23153376]
- ROK1 has RNA helicase activity [PMID 23153376]
- ROK1 acts in endonucleolytic cleavage in 5'-ETS of tricistronic rRNA transcript (SSU-rRNA, 5.8S rRNA, LSU-rRNA) [PMID 9154839]
- ROK1 acts in snoRNA localization [PMID 18833290]
- ROK1 acts in endonucleolytic cleavage in ITS1 to separate SSU-rRNA from 5.8S rRNA and LSU-rRNA from tricistronic rRNA transcript (SSU-rRNA, 5.8S rRNA, LSU-rRNA) [PMID 9154839]
- ROK1 acts in maturation of SSU-rRNA [PMID 23630256]
- ROK1 acts in endonucleolytic cleavage to generate mature 5'-end of SSU-rRNA from (SSU-rRNA, 5.8S rRNA, LSU-rRNA) [PMID 9154839]
Other statements:
- ROK1 (located in nucleolus) [PMID 9154839]
- ROK1 (part of 90S preribosome) [PMID 12150911]